cytokinin-O-glucosides biosynthesis

Organisms with evidence: Arabidopsis thaliana, Phaseolus lunatus, Zea mays
Source: MetaCyc

Identifier: PWY-2902
Pathway class: Cytokinin Biosynthesis; Glycosylation; Metabolic Clusters
Linked pathways: dihydrozeatin-9-N-glucoside -> cytokinins 9-N-glucoside biosynthesis; trans-zeatin -> trans-zeatin biosynthesis; cis-zeatin -> cis-zeatin biosynthesis
Expected taxonomic range: Embryophyta

Reactions in order:
1. UDP-α-D-glucose + trans-zeatin => H+ + trans-zeatin-O-glucoside + UDP (EC 2.4.1.203; RXN-4723)
   enzyme: trans-zeatin-O-β-D-glycosyltransferase [Arabidopsis thaliana], encoded by UGT85A1 (At1g22400)
   enzyme: trans-zeatin UDP glycosyltransferase [Arabidopsis thaliana], encoded by UGT73C5 (At2g36800)
   enzyme: UDP-glucose:trans-zeatin O-β-D-glucosyltransferase [Arabidopsis thaliana], encoded by UGT73C1 (At2g36750)
   enzyme: UDP-glucose:trans-zeatin O-β-D-glucosyltransferase [Phaseolus lunatus], encoded by ZOG1 (Q9ZSK5)
2. UDP-α-D-glucose + dihydrozeatin => H+ + dihydrozeatin-O-glucoside + UDP (EC 2.4.1.-; RXN-4726)
   enzyme: dihydrozeatin UDP glycosyltransferase [Arabidopsis thaliana], encoded by UGT73C5 (At2g36800), UGT85A1 (At1g22400)
   enzyme: UDP-glucose:dihydrozeatin O-β-D-glucosyltransferase [Phaseolus lunatus], encoded by ZOG1 (Q9ZSK5)
   enzyme: UDP-glucose:dihydrozeatin O-β-D-glucosyltransferase [Arabidopsis thaliana], encoded by UGT73C1 (At2g36750)
3. UDP-α-D-glucose + cis-zeatin => cis-zeatin-O-glucoside + H+ + UDP (EC 2.4.1.215; RXN-4735)
   enzyme: cis-zeatin UDP glycosyltransferase [Arabidopsis thaliana], encoded by UGT73C5 (At2g36800), UGT85A1 (At1g22400)
   enzyme: cis-zeatin-O-glucosyltransferase [Zea mays], encoded by cisZOG1 (Z092E12.11); inhibited by kinetin, N6-dimethylallyladenine, benzyladenine, trans-zeatin, cis-zeatin, thidiazuron
   enzyme: UDP-glucose:cis-zeatin O-β-D-glucosyltransferase [Arabidopsis thaliana], encoded by UGT73C1 (At2g36750)
   enzyme: cis-zeatin-O-glucosyltransferase [Zea mays], encoded by cisZOG2 (Q8RXA5)
4. UDP-α-D-glucose + dihydrozeatin-9-N-glucoside => H+ + dihydrozeatin-9-N-glucoside-O-glucoside + UDP (EC 2.4.1.-; RXN-4737)
   enzyme: dihydrozeatin-9-N-glucoside UDP glycosyltransferase [Arabidopsis thaliana], encoded by UGT73C5 (At2g36800), UGT85A1 (At1g22400)
   enzyme: dihydrozeatin-9-N-glucoside O-β-D-glucosyltransferase [Arabidopsis thaliana], encoded by UGT73C1 (At2g36750)

Genes (6): UGT85A1, UGT73C5, UGT73C1, ZOG1, cisZOG1, cisZOG2
